Organism: Saccharomyces cerevisiae S288C
Source: YHTP2008, clusters from affinity purification and mass spectrometry

Subunits:
1. ASC1
2. BFR2
3. BMS1
4. DIM1
5. DIP2
6. ECM16
7. EMG1
8. ENP1
9. ENP2
10. FUN11
11. GBP2
12. HRR25
13. IMP3
14. KRE31
15. KRE33
16. KRI1
17. KRR1
18. LTV1
19. MPP10
20. MSS116
21. NOB1
22. NOP1
23. NOP14
24. NOP58
25. PNO1
26. PRP43
27. PWP2
28. RIO2
29. RPS10A
30. RPS10B
31. RPS11A
32. RPS11B
33. RPS13
34. RPS17A
35. RPS18B
36. RPS22A
37. RPS22B
38. RPS24B
39. RPS28B
40. RPS4A
41. RPS7A
42. RPS8A
43. RPS8B
44. RPS9A
45. RPS9B
46. RRP12
47. SBP1
48. SIK1
49. SOF1
50. SRO9
51. TOP2
52. TSR1
53. UTP10
54. UTP19
55. UTP20
56. UTP22
57. UTP30
58. UTP4
59. UTP6
60. UTP9
61. YGR054W

Related known complex: cytoplasmic ribosomal small subunit; Nop56p/Nop1p complex; rRNA splicing

Complex: High-throughput cluster 5